Reaction: S-adenosyl-L-homocysteine (MNXM1102167) + 9 CO2 (MNXM13) + Dihydromonacolin L-[acyl-carrier protein] (MNXM148223) + 11 NADP(+) (MNXM5) + 9 CoA (MNXM727276) + 6 H2O (WATER) = 9 malonyl-CoA (MNXM1106093) + S-adenosyl-L-methionine (MNXM1363767) + 11 NADPH (MNXM738702) + ACP (MNXM740696)
Not balanced or not checked.

The same reaction in each source database:
- ModelSEED: 11 NADPH + S-Adenosyl-L-methionine + 19 H+ + 9 Malonyl-CoA + ACP = 6 H2O + 11 NADP + 9 CoA + 9 CO2 + S-Adenosyl-homocysteine + CPD-16923

Names: lovastatin nonaketide synthase
EC numbers: 2.3.1.161 (lovastatin nonaketide synthase)
Source identifiers: ModelSEED rxn48525
MetaNetX MNXR188048
